EC 2.3.1.271: L-glutamate-5-semialdehyde N-acetyltransferase (BRENDA) (part 2 of 2)

Protein in Saccharomyces cerevisiae Sigma1278: studied in [Hibi 2009]
Natural substrates and products in Saccharomyces cerevisiae Sigma1278: acetyl-CoA + L-glutamate-5-semialdehyde -> CoA + N-acetyl-L-glutamate 5-semialdehyde [Hibi 2009]
Substrates and products in Saccharomyces cerevisiae Sigma1278: acetyl-CoA + L-azetidine-2-carboxylic acid -> CoA + N-acetyl-L-azetidine-2-carboxylic acid [Hibi 2009]

Protein in no activity in Candida boidinii / no activity in Candida nitratophila / no activity in Candida sonorensis / no activity in Candida tropicalis / no activity in Cryptococcus albidus / no activity in Cryptococcus laurentii / no activity in Cryptococcus terreus / no activity in Pichia angusta / no activity in Pichia capsulata / no activity in Pichia finlandica / no activity in Pichia naganishii / no activity in Rhodotorula aurantiaca / no activity in Rhodotorula glutinis / no activity in Rhodotorula mucilaginosa / no activity in Saccharomyces cerevisiae / no activity in Saccharomyces cerevisiae S288C / no activity in Sporidiobolus salmonicolor / no activity in Sporobolomyces salmonicolor: studied in [Wada 2008]

References:
[Hibi 2009] Hibi, T.; Yamamoto, H.; Nakamura, G.; Takagi, H. Crystallization and preliminary crystallographic analysis of N-acetyltransferase Mpr1 from Saccharomyces cerevisiae (2009), Acta Crystallogr. Sect. F, 65, 169-172 .
[Wada 2008] Wada, M.; Okabe, K.; Kataoka, M.; Shimizu, S.; Yokota, A.; Takagi, H. Distribution of L-azetidine-2-carboxylate N-acetyltransferase in yeast (2008), Biosci. Biotechnol. Biochem., 72, 582-586 .